Pathway figure: EpCAM and WNT signalling pathways
Paper: Members of the EpCAM signalling pathway are expressed in gastric cancer tissue and are correlated with patient prognosis. V S Warneke, et al. Br J Cancer. 2013 Oct 15;109(8):2217-2227. PMC3798952, F1
Automatic matches of the figure's words to Homo sapiens gene names (unchecked): EPCAM, CDH1, CTNNB1, FHL2, APC, EGF, ADAM17

Caption: EpCAM and WNT signalling pathways. A regulated intramembrane proteolysis (RIP) involves shedding of the ectodomain EpEX and nuclear translocation of the intracellular domain EpICD. Cleavage of EpCAM is sequentially catalysed by ADAM17 and PSEN2. Released EpICD associates with FHL2, β-catenin, and Lef-1 to form a nuclear protein complex, leading to gene transcription (modified from ).
